ModelSEED biochemistry: compounds

Salmonella enterica serotype O:9 O antigen repeat unit (cpd46324): formula C24H42O18, charge 0, mass 618.585; SMILES C[C@@H]1O[C@@H](O[C@@H]2[C@@H](O)[C@@H](O)O[C@H](CO)[C@@H]2O)[C@H](O)[C@H](O)[C@H]1O[C@@H]1O[C@@H](CO)[C@H](O)[C@@H](O[C@H]2O[C@H](C)[C@@H](O)C[C@@H]2O)[C@H]1O; InChIKey KBKKKSLORYFXSB-ZULCQCPBSA-N; synonyms Salmonella enterica group D1 O antigen repeat unit; alpha-L-Tyv-(1->3)-alpha-L-Man-(1->4)-alpha-L-Rha-(1->3)-alpha-D-Gal; MetaCyc CPD-23726
Salmonella enterica serotype O:4 O antigen repeat unit (cpd46325): formula C24H42O18, charge 0, mass 618.585; SMILES C[C@H]1O[C@@H](O[C@@H]2[C@@H](O)[C@H](O)O[C@H](CO)[C@@H]2O)[C@@H](O)[C@@H](O)[C@@H]1O[C@H]1O[C@H](CO)[C@@H](O)[C@H](O[C@H]2O[C@H](C)[C@H](O)C[C@H]2O)[C@@H]1O; InChIKey KBKKKSLORYFXSB-GRUVFIMMSA-N; synonyms Salmonella enterica group B O antigen repeat unit; abequosyl-D-mannosyl-L-rhamnosyl-D-galactose; alpha-D-abequopyranosyl-(1->3)-alpha-D-mannopyranosyl-(1->4)-alpha-L-rhamnopyranosyl-(1->3)-beta-D-galactopyranose; alpha-L-Abe-(1->3)-alpha-D-Man-(1->4)-alpha-L-Rha-(1->3)-alpha-D-Gal; MetaCyc CPD-23730
gluconapoleiferin (cpd46326): formula C12H20NO10S2, charge -1, mass 402.411; SMILES C=CCC(O)C/C(=N/OS(=O)(=O)[O-])S[C@@H]1O[C@H](CO)[C@@H](O)[C@H](O)[C@H]1O; InChIKey ZEGLQSKFSKZGRO-VCAXDSDXSA-M; synonyms 2-hydroxy-4-pentenylglucosinolate; 2-hydroxypent-4-enylglucosinolate; MetaCyc CPD-25258
5-aza-2'-deoxycytidine (cpd46327): formula C8H12N4O4, charge 0, mass 228.207; SMILES Nc1ncn([C@H]2C[C@H](O)[C@@H](CO)O2)c(=O)n1; InChIKey XAUDJQYHKZQPEU-KVQBGUIXSA-N; synonyms 4-amino-1-(2-deoxy-ss-D-erythro-pentofuranosyl)-1,3,5-triazin-2(1H)-one; MetaCyc CPD-22693
N-(1-deoxy-D-fructos-1-yl)propylamine (cpd46330): formula C9H20NO5, charge 1, mass 222.261; SMILES CCC[NH2+]CC(=O)[C@@H](O)[C@H](O)[C@H](O)CO; InChIKey KQDDZJDYEISYOS-IWSPIJDZSA-O; synonyms deoxyfructosyl propylamine; MetaCyc CPD-25237
N1-(1-deoxy-D-fructos-1-yl)-L-lysine (cpd46333): formula C12H25N2O7, charge 1, mass 308.331; SMILES [NH3+]CCCC[C@H]([NH2+]CC(=O)[C@@H](O)[C@H](O)[C@H](O)CO)C(=O)[O-]; InChIKey CBRUZJAJTKPLHF-AYHFEMFVSA-O; synonyms Nalpha-(D-fructosyl)-L-lysine; MetaCyc CPD-25240; reaction: L-Lysine + D-Glucose <=> H2O + N1-(1-deoxy-D-fructos-1-yl)-L-lysine (rxn60278)
N-(1-deoxy-D-fructos-1-yl)-L-leucine (cpd46334): formula C12H23NO7, charge 0, mass 293.316; SMILES CC(C)C[C@H]([NH2+]CC(=O)[C@@H](O)[C@H](O)[C@H](O)CO)C(=O)[O-]; InChIKey BUGJJLOUCDBMAS-AYHFEMFVSA-N; synonyms deoxyfructosyl-L-leucine; MetaCyc CPD-25235; reaction: L-Leucine + D-Glucose <=> H2O + N-(1-deoxy-D-fructos-1-yl)-L-leucine (rxn60437)
N-(1-deoxy-D-fructos-1-yl)-L-alanine (cpd46336): formula C9H17NO7, charge 0, mass 251.236; SMILES C[C@H]([NH2+]CC(=O)[C@@H](O)[C@H](O)[C@H](O)CO)C(=O)[O-]; InChIKey MJRIHYBPSWPPOI-MLQRGLMKSA-N; synonyms deoxyfructosyl-L-alanine; MetaCyc CPD-25241; reaction: L-Alanine + D-Glucose <=> H2O + N-(1-deoxy-D-fructos-1-yl)-L-alanine (rxn57333)
daurichromenate (cpd46344): formula C23H29O4, charge -1, mass 369.48; SMILES CC(C)=CCC/C(C)=C/CC[C@@]1(C)C=Cc2c(cc(C)c(C(=O)[O-])c2O)O1; InChIKey UYLFTJMQPWWDCW-MVLVPLOLSA-M; synonyms daurichromenic acid; MetaCyc CPD-22501; reaction: O2 + ilicicolinate B => H2O2 + daurichromenate (rxn60213)
hepta-acylated Kdo2 lipid A (E. coli) (cpd46350): formula C126H226N2O40P2, charge -6, mass 2471.108; SMILES CCCCCCCCCCCCCCCC(=O)O[C@H](CCCCCCCCCCC)CC(=O)N[C@H]1[C@@H](OP(=O)([O-])[O-])O[C@H](CO[C@@H]2O[C@H](CO[C@]3(C(=O)[O-])C[C@@H](O[C@]4(C(=O)[O-])C[C@@H](O)[C@@H](O)[C@@H]([C@H](O)CO)O4)[C@@H](O)[C@@H]([C@H](O)CO)O3)[C@@H](OP(=O)([O-])[O-])[C@H](OC(=O)C[C@@H](CCCCCCCCCCC)OC(=O)CCCCCCCCCCCCC)[C@H]2NC(=O)C[C@@H](CCCCCCCCCCC)OC(=O)CCCCCCCCCCC)[C@@H](O)[C@@H]1OC(=O)C[C@H](O)CCCCCCCCCCC; InChIKey YHHWIOQDRVEIJA-HTCUMWQVSA-H; synonyms hepta-acylated Re endotoxin; palmitoylated Re endotoxin; MetaCyc CPD-22536; reaction: kdo2-lipid a + CPD-17523 <=> 2-Acylglycero-Phosphocholines + hepta-acylated Kdo2 lipid A (E. coli) (rxn58948)
oligomycin B (cpd46351): formula C45H72O12, charge 0, mass 805.057; SMILES CC[C@H]1/C=C/C=C/C[C@@H](C)[C@H](O)[C@@](C)(O)C(=O)[C@@H](C)[C@H](O)[C@@H](C)C(=O)[C@@H](C)[C@H](O)[C@@H](C)/C=C/C(=O)O[C@@H]2[C@H](C)[C@H](CC1)O[C@@]1(O[C@@H](C[C@@H](C)O)[C@@H](C)CC1=O)[C@H]2C; InChIKey QPRQJOHKNJIMGN-WVUAJZTGSA-N; MetaCyc CPD-21957
44-homooligomycin B (cpd46353): formula C46H74O12, charge 0, mass 819.083; SMILES CC[C@H]1/C=C/C=C/C[C@@H](C)[C@H](O)[C@@](C)(O)C(=O)[C@@H](C)[C@H](O)[C@@H](C)C(=O)[C@@H](C)[C@H](O)[C@@H](C)/C=C/C(=O)O[C@@H]2[C@H](C)[C@H](CC1)O[C@@]1(O[C@@H](C[C@@H](C)O)[C@@H](C)CC1=O)[C@H]2CC; InChIKey VVNFPMGPKYNROA-AQAYSXNNSA-N; MetaCyc CPD-21964
oligomycin F (cpd46354): formula C46H76O11, charge 0, mass 805.1; SMILES CC[C@@H](O)C[C@@H]1O[C@]2(CC[C@@H]1C)O[C@H]1CC[C@@H](CC)/C=C/C=C/C[C@@H](C)[C@H](O)[C@@](C)(O)C(=O)[C@@H](C)[C@H](O)[C@@H](C)C(=O)[C@@H](C)[C@H](O)[C@@H](C)/C=C/C(=O)O[C@H]([C@@H]1C)[C@@H]2C; InChIKey BBXPKWAURBGKEO-MGINZONZSA-N; MetaCyc CPD-21961
oligomycin C (cpd46356): formula C45H74O10, charge 0, mass 775.074; SMILES CC[C@H]1/C=C/C=C/C[C@@H](C)[C@H](O)[C@H](C)C(=O)[C@@H](C)[C@H](O)[C@@H](C)C(=O)[C@@H](C)[C@H](O)[C@@H](C)/C=C/C(=O)O[C@@H]2[C@H](C)[C@H](CC1)O[C@]1(CC[C@H](C)[C@H](C[C@@H](C)O)O1)[C@H]2C; InChIKey CMMLZMMKTYEOKV-RDKHTNMBSA-N; MetaCyc CPD-21958; reaction: O2 + 2 H+ + 2 Reduced-ferredoxins + oligomycin C <=> H2O + 2 Oxidized-ferredoxins + oligomycin A (rxn58055)
rutamycin B (cpd46357): formula C44H72O10, charge 0, mass 761.047; SMILES CC[C@H]1/C=C/C=C/C[C@@H](C)[C@H](O)[C@H](C)C(=O)[C@@H](C)[C@H](O)[C@@H](C)C(=O)[C@@H](C)[C@H](O)[C@@H](C)/C=C/C(=O)O[C@H]2C[C@@]3(CC[C@H](C)[C@H](C[C@@H](C)O)O3)O[C@@H](CC1)[C@H]2C; InChIKey NLTVXGAGXODEBS-GFWUIVPOSA-N; MetaCyc CPD-21962
oligomycin D (cpd46359): formula C44H72O11, charge 0, mass 777.046; SMILES CC[C@H]1/C=C/C=C/C[C@@H](C)[C@H](O)[C@@](C)(O)C(=O)[C@@H](C)[C@H](O)[C@@H](C)C(=O)[C@@H](C)[C@H](O)[C@@H](C)/C=C/C(=O)O[C@H]2C[C@@]3(CC[C@H](C)[C@H](C[C@@H](C)O)O3)O[C@@H](CC1)[C@H]2C; InChIKey LVWVMRBMGDJZLM-BONFEJLISA-N; synonyms rutamycin A; MetaCyc CPD-21959
oligomycin A (cpd46360): formula C45H74O11, charge 0, mass 791.073; SMILES CC[C@H]1/C=C/C=C/C[C@@H](C)[C@H](O)[C@@](C)(O)C(=O)[C@@H](C)[C@H](O)[C@@H](C)C(=O)[C@@H](C)[C@H](O)[C@@H](C)/C=C/C(=O)O[C@@H]2[C@H](C)[C@H](CC1)O[C@]1(CC[C@H](C)[C@H](C[C@@H](C)O)O1)[C@H]2C; InChIKey MNULEGDCPYONBU-AWJDAWNUSA-N; MetaCyc CPD-21956; reaction: O2 + 2 H+ + 2 Reduced-ferredoxins + oligomycin C <=> H2O + 2 Oxidized-ferredoxins + oligomycin A (rxn58055)
44-homooligomycin A (cpd46361): formula C46H76O11, charge 0, mass 805.1; SMILES CC[C@H]1/C=C/C=C/C[C@@H](C)[C@H](O)[C@@](C)(O)C(=O)[C@@H](C)[C@H](O)[C@@H](C)C(=O)[C@@H](C)[C@H](O)[C@@H](C)/C=C/C(=O)O[C@@H]2[C@H](C)[C@H](CC1)O[C@]1(CC[C@H](C)[C@H](C[C@@H](C)O)O1)[C@H]2CC; InChIKey APJPYXAUMOLFTM-BDHYWZFASA-N; MetaCyc CPD-21963
oligomycin E (cpd46362): formula C45H72O13, charge 0, mass 821.056; SMILES CC[C@H]1/C=C/C=C/C[C@@H](C)[C@H](O)[C@@](C)(O)C(=O)[C@@H](C)[C@H](O)[C@@H](C)C(=O)[C@@H](C)[C@H](O)[C@@H](C)/C=C/C(=O)O[C@@H]2[C@H](C)[C@H](CC1)O[C@@]1(O[C@@H](C[C@@H](C)O)[C@@H](C)CC1=O)[C@]2(C)O; InChIKey UWEZMQMMPORRMH-BOCHHXLBSA-N; MetaCyc CPD-21960
CDP-6-deoxy-alpha-D-gulose (cpd46363): formula C15H23N3O15P2, charge -2, mass 547.305; SMILES C[C@H]1O[C@H](OP(=O)([O-])OP(=O)([O-])OC[C@H]2O[C@@H](n3ccc(N)nc3=O)[C@H](O)[C@@H]2O)[C@H](O)[C@H](O)[C@H]1O; InChIKey RBSGALFMWNEUMX-SAINOKEESA-L; MetaCyc CPD-23289; reaction: NADP + CDP-6-deoxy-alpha-D-gulose <=> NADPH + H+ + CDP-4-dehydro-6-deoxy-alpha-D-gulose (rxn59607)
6-bromoindoxyl sulfate (cpd46367): formula C8H5BrNO4S, charge -1, mass 291.096; SMILES O=S(=O)([O-])Oc1c[nH]c2cc(Br)ccc12; InChIKey YZSLIEBYWJNIPO-UHFFFAOYSA-M; MetaCyc CPD-24352; reaction: H2O2 + H+ + HBr + indol-3-yl sulfate => 2 H2O + 6-bromoindoxyl sulfate (rxn60557)
(3S)-diazinane-3-carboxylate (cpd46368): formula C5H9N2O2, charge -1, mass 129.138; SMILES O=C([O-])[C@@H]1CCCNN1; InChIKey BZIBRGSBQKLEDC-BYPYZUCNSA-M; synonyms (3S)-diazinane-3-carboxylic acid; (3S)-hexahydro-3-pyridazinecarboxylic acid; (3S)-hexahydropyridazine-3-carboxylate; (3S)-hexahydropyridazine-3-carboxylic acid; (3S)-piperazate; (3S)-piperazic acid; L-piperazate (incorrect); MetaCyc CPD-24775; reaction: N5-hydroxy-L-ornithine => H2O + (3S)-diazinane-3-carboxylate (rxn60189)
(3R)-diazinane-3-carboxylate (cpd46369): formula C5H9N2O2, charge -1, mass 129.138; SMILES O=C([O-])[C@H]1CCCNN1; InChIKey BZIBRGSBQKLEDC-SCSAIBSYSA-M; synonyms (3R)-diazinane-3-carboxylic acid; (3R)-hexahydro-3-pyridazinecarboxylic acid; (3R)-hexahydropyridazine-3-carboxylic acid; (3R)-piperazate; (3R)-piperazic acid; D-piperazate (incorrect); MetaCyc CPD-24776
dTDP-4-deoxy-4-[(N-acetyl-L-seryl)amino]-alpha-D-quinovose (cpd46370): formula C21H32N4O17P2, charge -2, mass 674.448; SMILES CC(=O)N[C@@H](CO)C(=O)N[C@H]1[C@H](O)[C@@H](O)[C@@H](OP(=O)([O-])OP(=O)([O-])OC[C@H]2O[C@@H](n3cc(C)c(=O)[nH]c3=O)C[C@@H]2O)O[C@@H]1C; InChIKey AXPCLHKWRIIHOK-FXMQSRSKSA-L; synonyms dTDP-4-(N-acetyl-L-seryl)amino-4,6-dideoxy-alpha-D-glucose; dTDP-D-Quip4NSerAc; MetaCyc CPD-23846; reaction: dTDP-4-deoxy-4-[(N-acetyl-L-seryl)amino]-alpha-D-quinovose + beta-D-Ribf-(1->4)-alpha-D-GalNAc-(1->3)-alpha-D-GlcNAc-PP-Und <=> H+ + dTDP + beta-D-Qui4N(L-SerAc)-(1->3)-beta-D-Ribf-(1->4)-alpha-D-GalNAc-(1->3)-alpha-D-GlcNAc-PP-Und (rxn60085)
selenocystamine (cpd46371): formula C4H14N2Se2, charge 2, mass 246.072; SMILES [NH3+]CC[Se][Se]CC[NH3+]; InChIKey QNGIKJLVQNCRRC-UHFFFAOYSA-P; synonyms 2-(2-aminoethyldiselanyl)ethanamine; MetaCyc CPD-25835
dTDP-4-deoxy-4-{[(S-3-hydroxybutanoyl-D-alanyl]amino}-alpha-D-quinovose (cpd46373): formula C23H36N4O17P2, charge -2, mass 702.501; SMILES Cc1cn([C@H]2C[C@H](O)[C@@H](COP(=O)([O-])OP(=O)([O-])O[C@H]3O[C@H](C)[C@@H](NC(=O)[C@@H](C)NC(=O)C[C@H](C)O)[C@H](O)[C@H]3O)O2)c(=O)[nH]c1=O; InChIKey QHHQRHUWEPSEKH-ZHPFRDCNSA-L; synonyms dTDP-D-Quip4N(D-Ala-SHb); MetaCyc CPD-23850; reaction: dTDP-4-deoxy-4-{[(S-3-hydroxybutanoyl-D-alanyl]amino}-alpha-D-quinovose + alpha-D-GlcNAc-(1->3)-alpha-L-QuiNAc-(1->3)-alpha-D-GlcNAc-PP-undecaprenol <=> H+ + dTDP + beta-D-Qui4N(D-Ala-SHb)-(1->6)-alpha-D-GlcNAc-(1->3)-alpha-L-QuiNAc-(1->3)-alpha-D-GlcNAc-PP-Und (rxn57137)
3-amino-4-methoxybenzoate (cpd46374): formula C8H8NO3, charge -1, mass 166.156; SMILES COc1ccc(C(=O)[O-])cc1N; InChIKey FDGAEAYZQQCBRN-UHFFFAOYSA-M; synonyms 3-amino-4-methoxybenzoic acid; MetaCyc CPD-24767
3-(trifluoromethyl)aniline (cpd46375): formula C7H6F3N, charge 0, mass 161.126; SMILES Nc1cccc(C(F)(F)F)c1; InChIKey VIUDTWATMPPKEL-UHFFFAOYSA-N; MetaCyc CPD-23281; reaction: H2O + H+ + Fluometuron => CO2 + (CH3)2NH + 3-(trifluoromethyl)aniline (rxn58942)
2,3-dichloroaniline (cpd46376): formula C6H5Cl2N, charge 0, mass 162.018; SMILES Nc1cccc(Cl)c1Cl; InChIKey BRPSAOUFIJSKOT-UHFFFAOYSA-N; synonyms 2,3-dichlorobenzenamine; MetaCyc CPD-24166
4-bromoaniline (cpd46377): formula C6H6BrN, charge 0, mass 172.024; SMILES Nc1ccc(Br)cc1; InChIKey WDFQBORIUYODSI-UHFFFAOYSA-N; MetaCyc CPD-23287; reaction: H2O + Metobromuron => CO2 + N,O-dimethylhydroxylamine + 4-bromoaniline (rxn59762)
tyramine 4-O-beta-D-glucopyranoside (cpd46379): formula C14H22NO6, charge 1, mass 300.331; SMILES [NH3+]CCc1ccc(O[C@@H]2O[C@H](CO)[C@@H](O)[C@H](O)[C@H]2O)cc1; InChIKey URCADIGEIOYLRQ-RKQHYHRCSA-O; synonyms tyramine 4-O-beta-D-glucoside; MetaCyc CPD-23486
iron(III)-acinetobactin complex (cpd46381): formula C32H30FeN8O10, charge 3, mass 744.499; SMILES C[C@@H]1ON2CCc3c[n+](c[n-]3)[Fe+3]345([O]c6cccc(c6[O]3)C(=O)N[C@@H]1C2=O)[O]c1cccc(c1[O]4)C(=O)N[C@@H]1C(=O)N(CCc2c[n+]5c[n-]2)O[C@H]1C; InChIKey PCGXDIZQAXJXJC-BZHGYODJSA-N; synonyms acinetobactin2Fe3+; MetaCyc CPD-23740
brucebactin (cpd46382): formula C21H28N3O6, charge 1, mass 417.461; SMILES O=C(NCCCC[NH2+]CCCNC(=O)c1cccc(O)c1O)c1cccc(O)c1O; InChIKey MNVMFIYGHOFQEM-UHFFFAOYSA-O; MetaCyc CPD-24449
iron(III)-pre-acinetobactin complex (cpd46383): MetaCyc CPD-23742